MNXR199069: reaction in the MetaNetX namespace

Reaction: UDP + GalGlc-DAG = alpha-Glc-DAG + UDP-D-galactose
Not balanced or not checked.
Compounds:
- UDP (MNXM1102130; keggG:G10619)
- GalGlc-DAG (MNXM1566039; keggG:G13188)
- alpha-Glc-DAG (MNXM1566038; keggG:G13187)
- UDP-D-galactose (MNXM741191; keggG:G10609)
EC numbers: 2.4.1.-

The same reaction in each source database:
- KEGG R12903: UDP-D-galactose + alpha-Glc-DAG <=> UDP + GalGlc-DAG
